NOS2: innate immunity interactions
Curated in InnateDB. Organism: Homo sapiens.

- PLA2G4A physically associates with NOS2 (physical association). anti bait coimmunoprecipitation, epithelial cell, embryonic kidney cell line, PMID 18029351